Category: Activated peripheral blood T-cells
Organism: Homo sapiens
Source: UniProt tissue, tissue

Members (2):
1. DOK1, DOK4